Pathway figure: The hypoxia pathway under normoxia and hypoxia
Paper: Hypoxia Pathway Proteins are Master Regulators of Erythropoiesis. Deepika Watts, et al. Int J Mol Sci. 2020 Nov;21(21):8131. PMC7662373, F1
Automatic matches of the figure's words to Homo sapiens gene names (unchecked): VHL, STAT3, TF
Automatic matches of the figure's words to Mus musculus gene names (unchecked): oh, Vhl, Stat3

Caption: Schematic overview of the hypoxia pathway under normoxia and hypoxia. The hypoxia-inducible factor (HIF)-α subunits are synthesized and subsequently degraded under normoxia (blue). In the presence of physiological oxygen levels, prolyl hydroxylase domain proteins (PHDs) mediate hydroxylation of HIFs, leading to subsequent binding to von Hippel–Lindau tumor suppressor protein (VHL). VHL facilitates the ubiquitination of hydroxylated HIFs, resulting in proteasomal degradation. However, under hypoxia (red), the hydroxylation of the alpha subunits is inhibited, stabilizing the HIF-α subunits. The stabilized alpha subunits bind to the beta subunit and translocate to the nucleus. The HIFs, together with other cofactors, bind hypoxia response elements (HREs), promoting the transcription of genes essentially involved in erythropoiesis. Created with Biorender.com.
